A Structure-Based Approach for Mapping Adverse Drug Reactions to the Perturbation of Underlying Biological Pathways
A Structure-Based Approach for Mapping Adverse Drug Reactions to the Perturbation of Underlying Biological Pathways. Izhar Wallach, et al. PLoS One. 2010;5(8):e12063. PMC2925884, F4

An illustration of the model's suggested interactions between drugs coincident with hernia and proteins belong to the prostate cancer pathway. This is an example of a non-causative association where drugs listing prostate-related disease as their therapeutic indication indeed interact with proteins in the prostate cancer pathway. Since patients suffering from prostate cancer are likely to experience a post-operative hernia, an association between hernia and prostate cancer emerges. Node and edge representation is the same as .
